2-(2-amino-3-methoxyphenyl)-4H-1-benzopyran-4-one
Rodentia, Comparative Toxicogenomics Database, MeSH C093973

Interactions in context:
- 2-(2-amino-3-methoxyphenyl)-4H-1-benzopyran-4-one inhibits the reaction [Morphine results in increased expression of BDNF mRNA] (PMID 15647486)
- 2-(2-amino-3-methoxyphenyl)-4H-1-benzopyran-4-one inhibits the reaction [Morphine results in increased phosphorylation of MAPK1 protein] (PMID 15647486)
- 2-(2-amino-3-methoxyphenyl)-4H-1-benzopyran-4-one inhibits the reaction [Morphine results in increased phosphorylation of MAPK3 protein] (PMID 15647486)
